# hsa-miR-3150b-3p

Organism: Mus musculus
Source: miRTarBase
Content: experimentally tested microRNA to target interactions; genes are those of the organism named

Weak evidence from HITS-CLIP聽, PMID 24038734 (1):
Tmem127
